Reaction: CoA (MNXM727276) + Diacylglycerol (MNXM738569) = Acyl-CoA (MNXM729259) + 2-Acylglycerol (MNXM734331)
Not balanced or not checked.

The same reaction in each source database:
- KEGG: Acyl-CoA + 2-Acylglycerol <=> CoA + Diacylglycerol

Names: acyl-CoA:2-acylglycerol O-acyltransferase; 2-acylglycerol O-acyltransferase
EC numbers: 2.3.1.22 (2-acylglycerol O-acyltransferase)
Source identifiers: KEGG R01368
MetaNetX MNXR147277
